Text mining of the figure suggests these Homo sapiens genes: CYP11A1, CYP17A1

Caption: Overview of the androgen synthesis pathway. 3β-HSD serves to oxidize and isomerize Δ5-3β-OH steroids into Δ4-3-keto steroids and is essential for the generation of androgens from adrenal precursors.
Paper: HSD3B1 Genotypes Conferring Adrenal-Restrictive and Adrenal-Permissive Phenotypes in Prostate Cancer and Beyond. Navin Sabharwal, et al. Endocrinology. 2019 Sep;160(9):2180-2188. PMC6736215, F1
Pathway figure: Androgen synthesis pathway
